MYL9: pathway-derived functional interactions
Reactome functional interaction network. Organism: Homo sapiens.

MYL9 acts on [catalysis, same complex, shared input] CALD1, ITGA1, ITGB5, LMOD1, PXN, SORBS1, SORBS3, TLN1, TPM1, TPM2, TPM3, TPM4, VCL.
MYL9 acts on and is acted on by [catalysis, same complex, shared input] MYH11, MYL6.
MYL9 acts on and is acted on by [catalysis, shared input] MYL10, MYL11, MYL12A, MYL12B, MYL5, MYL6B, MYL7.
MYL9 is acted on by [activation] ILK.
MYL9 is acted on by [catalysis] CIT, MYLK, PAK2, RAC1, RHOA, RHOB, RHOC, ROCK1, ROCK2.
MYL9 is functionally linked, without direction, to [catalysis, inhibition] PPP1CB, PPP1R12A, PPP1R12B.
MYL9 is functionally linked, without direction, to [same complex] MYH10, MYH14, MYH9.
MYL9 is functionally linked, without direction, to [same reaction] CALM3.
MYL9 is inhibited by (-) [inhibition] PAK1.